Gamolenic acid (cpd03849) in ModelSEED biochemistry

formula C18H29O2, charge -1, mass 277.0; SMILES CCCCC/C=C\C/C=C\C/C=C\CCCCC(=O)[O-]; InChIKey VZCCETWTMQHEPK-QNEBEIHSSA-M

Synonyms: (6,9,12)-linolenate; (6,9,12)-linolenoic acid; (6Z,9Z,12Z)-Octadecatrienoic acid; (6Z,9Z,12Z)-octadeca-6,9,12-trienoate; (6Z,9Z,12Z)-octadecatrienoate; 6,9,12-Octadecatrienoic acid; 6-cis,9-cis,12-cis-octadecatrienoate; 6Z,9Z,12Z-octadecatrienoate

KEGG C06426; MetaCyc CPD-8117; ChEBI 32391; BiGG lnlncg

Formed in:
- O2 + Linoleate + AH2 <=> 2 H2O + Gamolenic acid + A (rxn07179, EC 1.14.19.3)
- H2O + gamma-Linolenoyl-CoA => CoA + H+ + Gamolenic acid (rxn11716, EC 3.1.2.2)
- O2 + Linoleate + Donor-H2 <=> 2 H2O + Gamolenic acid + Acceptor (rxn22047, EC 1.14.19.-)
- NADH + O2 + H+ + linoleic acid (all cis C18:2) n-6 <=> 2 H2O + NAD + Gamolenic acid (rxn35272)
- H2O + NADP + 9-octadecenal <=> NADPH + 6 H+ + Gamolenic acid (rxn36454, EC 1.2.1.5)
- H2O + NAD + 9-octadecenal <=> NADH + 6 H+ + Gamolenic acid (rxn36455, EC 1.2.1.5)
Consumed in:
- O2 + Gamolenic acid + Donor-H2 <=> 2 H2O + Acceptor + 9,12-(Z,Z)-octadecadien-6-ynoate (rxn22048)
- ATP + CoA + Gamolenic acid <=> PPi + AMP + gamma-Linolenoyl-CoA (rxn34755)
- O2 + Gamolenic acid => 10R-hydroperoxy-(6Z,8E,12Z)-octadecatrienoate (rxn51372)
- O2 + Gamolenic acid => 10-hydroperoxy-(6Z,8E,12Z)-octadecatrienoate (rxn51740)